Utreloxastat (JAN/USAN/INN)
KEGG drug D12510

[Properties]
- Formula: C18H28O2
- Exact mass: 276.2089
- Mol weight: 276.41

[Efficacy]
- Neurodegenerative diseases agent, 15-Lipoxygenase inhibitor

[Targets]
- ALOX15

[Pathways of the targets]
- Arachidonic acid metabolism (hsa00590)
- Linoleic acid metabolism (hsa00591)
- Ferroptosis (hsa04216)
- Necroptosis (hsa04217)
- Serotonergic synapse (hsa04726)

[Classification]
- Target-based classification of drugs > Enzymes > Oxidoreductases (EC1) > Dioxygenases > ALOX15

[Comment]
- Treatment of neurologic diseases

[Cross-references]
- CAS: 1213269-96-5
- PubChem: 497620923
